# CRABP2+RXRA
Organism: Homo sapiens
Identifier: complex of P19793_P29373

Regulation collected from pathway and interaction resources:
1. Signalling regulators without a cited paper, each acts on CRABP2+RXRA: ALDH1A1, ALDH1A2, ALDH1A3 [CellChatDB, CellPhoneDB]

Intercellular roles and location: intracellular, receptor, transmembrane